Text mining of the figure suggests these Homo sapiens genes: HEPH, MSX1, C6, CPD, CS

Caption: Simplified scheme of sterol and BR biosynthesis. In sterol biosynthesis, squalene is converted in a series of reactions to 24-methylenelophenol, where the pathway splits into the C29-branch leading to β-sitosterol and stigmasterol as end products and into the C28-branch with campesterol, the precursor of BR biosynthesis, as a final product. In A. thaliana, the early C-22 oxidation pathway seems to be the predominant route of BR biosynthesis, which is, however, interconnected with late C-6 oxidation at multiple steps. The sterol synthesis pathway was adapted from [] and the BR biosynthesis pathway from [,,].
Paper: Inhibitors of Brassinosteroid Biosynthesis and Signal Transduction. Wilfried Rozhon, et al. Molecules. 2019 Dec;24(23):4372. PMC6930552, F1
Pathway figure: Simplified scheme of sterol and BR biosynthesis
